EC 3.5.2.7: imidazolonepropionase (BRENDA)
Reaction: (S)-3-(5-oxo-4,5-dihydro-3H-imidazol-4-yl)propanoate + H2O = N-formimidoyl-L-glutamate + H+
Class: Hydrolases > Acting on carbon-nitrogen bonds, other than peptide bonds > In cyclic amides
Synonyms: 4-imidazolone-5-propanoate amidohydrolase, HutI, imidazolone-5-propanoate hydrolase, Imidazolone-5-propionate hydrolase, imidazolonepropionase
BRENDA pathways: histidine metabolism
KEGG pathways: Histidine metabolism
MetaCyc pathways: L-histidine degradation I; L-histidine degradation II; L-histidine degradation III; L-histidine degradation VI

Protein in Bacillus subtilis: studied in [Magasanik 1971]; hutI (P42084) [Yu 2006a, Yu 2006b, Yang 2008, Su 2016]
Natural substrates and products in Bacillus subtilis: (S)-3-(5-oxo-4,5-dihydro-3H-imidazol-4-yl)propanoate + H2O -> N-formimidoyl-L-glutamate + H+ [Su 2016]
Substrates and products in Bacillus subtilis: 4(5)-imidazolone-5(4)-propionic acid + H2O => N-formimino-L-glutamate [Magasanik 1971]; 4(5)-imidazolone-5(4)-propionic acid + H2O -> N-formimino-L-glutamate [Yu 2006b]; imidazole-4-acetic acid + H2O -> ? [Yu 2006b]; analysis of substrate specificity and catalytic mechanism of imidazolonepropionase considering the four isomers of (S)- and (R)-enantiomers of 4-imidazolone-5-propionic acid (SIPA-1, SIPA-2, RIPA-1 and RIPA-2), overview. SIPA-1 is suggested to be the most favorable substrate for HutI, whereas the hydrolytic cleavage of SIPA-2 may require a preliminary isomerization to SIPA-1 [Su 2016]
Metals and ions in Bacillus subtilis: Zn2+ (contains zinc) [Yu 2006b]; Zn2+ (contains a four-coordinated Zn2+ active site) [Yang 2008]; Zn2+ (enzyme-bound) [Su 2016]
KM in Bacillus subtilis: determination of reaction thermodynamics [Su 2016]
Specific activity in Bacillus subtilis: 0.12 µmol/min/mg (streptomycin-treated extract of Bacillus subtilis, not purified) [Magasanik 1971]
Function in Bacillus subtilis: metabolism (imidazolonepropionase (HutI) catalyzes the hydrolytic cleavage of carbon-nitrogen bond in 4-imidazolone-5-propionic acid (IPA) to yield L-formiminoglutamic acid, which is the third step in the universal histidine degradation pathway) [Su 2016]; catalytic mechanism, modeling, optimized structures of transition states and intermediates, combined quantum mechanics and molecular mechanics (QM/MM) calculations and modeling, overview. Activation of hydrolytic water (a zinc-bound water) is performed by residue E252 via a bridging water molecule, which occurs before binding of the substrate. After the substrate binding, this activation channel is blocked by the substrate, and the other two residues (D324 and H272) cannot act as the general base to activate the hydrolytic water. For the two (S)-enantiomers of IPA, HutI can specifically convert one isomer of (S)-enantiomer (SIPA-1) to l-formiminoglutamic acid [Su 2016]
Subunits in Bacillus subtilis: homodimer (x-ray crystallography) [Yu 2006b]
pH optimum in Bacillus subtilis: 7.5 (around pH 7.5) [Yang 2008]
Crystal structure in Bacillus subtilis: 2.0 A resolution [Yu 2006a]; co-crystallization with imidazole-4-acetic acid sodium in 20% (w/v) polyethylene glycol 4000, 0.1 M Tris-HCl, pH 7.5, 0.2 M sodium acetate, and 2% (w/v) benzamidine hydrochloride [Yu 2006b]
Cloning in Bacillus subtilis: expression in Escherichia coli [Yu 2006a]
Names used in Bacillus subtilis: HutI [Yu 2006a, Yu 2006b, Su 2016]; imidazolonepropionase [Yu 2006a, Su 2016]; Imidazolone-5-propionate hydrolase [Yang 2008]

Protein in Rattus norvegicus: studied in [Snyder 1971, Snyder 1961, Rao 1961]
Substrates and products in Rattus norvegicus: 4(5)-imidazolone-5(4)-propionic acid + H2O => N-formimino-L-glutamate [Snyder 1971, Snyder 1961, Rao 1961]
Activators (+) in Rattus norvegicus: glutathione (reduced, partially reversed inhibition of the enzyme by p-chloromercuribenzoate) [Snyder 1971]
Inhibitors (-) in Rattus norvegicus: p-chloromercuribenzoate [Snyder 1971, Snyder 1961]
KM in Rattus norvegicus: 1.54 mM for 4(5)-imidazolone-5(4)-propionic acid [Snyder 1971, Snyder 1961]
Specific activity in Rattus norvegicus: 1.54 µmol/min/mg [Snyder 1971]
Source tissue in Rattus norvegicus: liver [Snyder 1971, Snyder 1961, Rao 1961]
pH optimum in Rattus norvegicus: 7.4 [Snyder 1971, Snyder 1961]
pH range in Rattus norvegicus: 7-8 [Snyder 1971]
Purification in Rattus norvegicus: 60fold [Snyder 1971, Snyder 1961]

Protein in Agrobacterium tumefaciens: hutI (Q8U8Z6) [Tyagi 2008, Tyagi 2007]
Substrates and products in Agrobacterium tumefaciens: 4(5)-imidazolone-5(4)-propionic acid + H2O -> N-formimino-L-glutamate [Tyagi 2008, Tyagi 2007]
Inhibitors (-) in Agrobacterium tumefaciens: 3-(2,5-dioxoimidazolidin-4-yl)propionic acid [Tyagi 2008]
Subunits in Agrobacterium tumefaciens: homodimer (in the crystalline state, X-ray crystallography) [Tyagi 2007]; monomer (gel filtration) [Tyagi 2007]
Crystal structure in Agrobacterium tumefaciens: apoenzyme crystals for HutI are obtained by the sitting drop vapour diffusion method with 1.8 M triammonium citrate (pH 7.0) and 25% (w/v) PEG 3350, 0.1 M Bis-Tris (pH 5.5), and 0.2 M MgCl2, N-formimino-L-glutamate is cocrystallized with HutI via hanging drop vapor diffusion at 20°C against a reservoir solution containing 25% (w/v) PEG 3350, 0.1 M Bis-Tris (pH 5.5), and 0.2 M MgCl2 [Tyagi 2008]; sitting drop vapour diffusion method with 25% (w/v) PEG 3350, 0.1M Bis-Tris pH 5.5, and 0.2 M MgCl2 [Tyagi 2007]
Names used in Agrobacterium tumefaciens: HutI [Tyagi 2008]; imidazolone-5-propanoate hydrolase [Tyagi 2008]; Imidazolone-5-propionate hydrolase [Tyagi 2007]

Protein in Salmonella enterica subsp. enterica serovar Typhimurium: studied in [Smith 1971]
Natural substrates and products in Salmonella enterica subsp. enterica serovar Typhimurium: 4(5)-imidazolone-5(4)-propionic acid + H2O -> ? [Smith 1971]
Substrates and products in Salmonella enterica subsp. enterica serovar Typhimurium: 4(5)-imidazolone-5(4)-propionic acid + H2O => N-formimino-L-glutamate [Smith 1971]
KM in Salmonella enterica subsp. enterica serovar Typhimurium: 0.1 mM for 4(5)-imidazolone-5(4)-propionic acid [Smith 1971]
pH optimum in Salmonella enterica subsp. enterica serovar Typhimurium: 7.4 [Smith 1971]
Storage in Salmonella enterica subsp. enterica serovar Typhimurium: 4°C, 20 h, 50% loss of activity, stabilized by addition of MgCl2 [Smith 1971]

Protein in Streptomyces coelicolor: studied in [Kendrick 1982]
Natural substrates and products in Streptomyces coelicolor: 4(5)-imidazolone-5(4)-propionic acid + H2O -> ? [Kendrick 1982]
Substrates and products in Streptomyces coelicolor: 4(5)-imidazolone-5(4)-propionic acid + H2O -> N-formimino-L-glutamate [Kendrick 1982]

Protein in Caenorhabditis elegans: studied in [Holm 1997]
Natural substrates and products in Caenorhabditis elegans: 4(5)-imidazolone-5(4)-propionic acid + H2O -> ? [Holm 1997]
Substrates and products in Caenorhabditis elegans: 4(5)-imidazolone-5(4)-propionic acid + H2O <=> N-formimino-L-glutamate [Holm 1997]

Protein in Bos taurus / Cavia porcellus / Ovis aries / Sus scrofa: studied in [Rao 1961]
Substrates and products in Bos taurus / Cavia porcellus / Ovis aries / Sus scrofa: 4(5)-imidazolone-5(4)-propionic acid + H2O => N-formimino-L-glutamate [Rao 1961]
Source tissue in Bos taurus / Cavia porcellus / Ovis aries / Sus scrofa: liver [Rao 1961]

Protein in Pseudomonas fluorescens: grown on histidine [Rao 1961]
Substrates and products in Pseudomonas fluorescens: 4(5)-imidazolone-5(4)-propionic acid + H2O => N-formimino-L-glutamate [Rao 1961]
KM in Pseudomonas fluorescens: 0.2 mM for 4(5)-imidazolone-5(4)-propionic acid [Rao 1961]

Protein in Bacillus subtilis 168: hutI (P42084) [Su 2016]
Natural substrates and products in Bacillus subtilis 168: (S)-3-(5-oxo-4,5-dihydro-3H-imidazol-4-yl)propanoate + H2O -> N-formimidoyl-L-glutamate + H+ [Su 2016]
Substrates and products in Bacillus subtilis 168: analysis of substrate specificity and catalytic mechanism of imidazolonepropionase considering the four isomers of (S)- and (R)-enantiomers of 4-imidazolone-5-propionic acid (SIPA-1, SIPA-2, RIPA-1 and RIPA-2), overview. SIPA-1 is suggested to be the most favorable substrate for HutI, whereas the hydrolytic cleavage of SIPA-2 may require a preliminary isomerization to SIPA-1 [Su 2016]

Protein in Pseudomonas putida: studied in [Consevage 1985]
Cloning in Pseudomonas putida: expression in Escherichia coli [Consevage 1985]

Protein in Clostridium tetanomorphum / Klebsiella aerogenes: grown on histidine [Rao 1961]
Substrates and products in Clostridium tetanomorphum / Klebsiella aerogenes: 4(5)-imidazolone-5(4)-propionic acid + H2O => N-formimino-L-glutamate [Rao 1961]

References:
[Consevage 1985] Consevage, M.W.; Porter, R.D.; Phillips, A.T. Cloning and expression in Escherichia coli of histidine utilization genes from Pseudomonas putida (1985), J. Bacteriol., 162, 138-146.
[Kendrick 1982] Kendrick, K.E.; Wheelis, M.L. Histidine dissimilation in Streptomyces coelicolor (1982), J. Gen. Microbiol., 128, 2029-2040.
[Snyder 1971] Snyder, S.H. Imidazolonepropionic acid hydrolase (Rat liver) (1971), Methods Enzymol., 17B, 92-95.
[Magasanik 1971] Magasanik, B.; Kaminskas, E.; Kimhi, Y. Imidazolonepropionic acid hydrolase (Bacillus subtilis) (1971), Methods Enzymol., 17B, 55-57.
[Holm 1997] Holm, L.; Sander, C. An evolutionary treasure: Unification of a broad set of amidohydrolases related to urease (1997), Proteins Struct. Funct. Genet., 28, 72-82.
[Smith 1971] Smith, G.R.; Halpern, Y.S.; Magasanik, B. Genetic and metabolic control of enzymes responsible for histidine degradation in Salmonella typhimurium. 4-imidazolone-5-propionate amidohydrolase and N-formimino-L-glutamate formiminohydrolase (1971), J. Biol. Chem., 246, 3320-3329.
[Snyder 1961] Snyder, S.H.; Silva, O.L.; Kies, M.W. The mammalian metabolism of L-histidine: IV. Purification and properties of imidazolone propionic acid hydrolase (1961), J. Biol. Chem., 236, 2996-2998.
[Rao 1961] Rao, D.R.; Greenberg, D.M. Studies on the enzymic decomposition of urocanic acid (1961), J. Biol. Chem., 236, 1758-1763.
[Yu 2006a] Yu, Y.; Li, L.; Zheng, X.; Liang, Y.; Su, X. Protein preparation, crystallization and preliminary x-ray analysis of imidazolonepropionase from Bacillus subtilis (2006), Biochim. Biophys. Acta, 1764, 153-156.
[Tyagi 2008] Tyagi, R.; Eswaramoorthy, S.; Burley, S.K.; Raushel, F.M.; Swaminathan, S. A common catalytic mechanism for proteins of the HutI family (2008), Biochemistry, 47, 5608-5615.
[Yu 2006b] Yu, Y.; Liang, Y.H.; Brostromer, E.; Quan, J.M.; Panjikar, S.; Dong, Y.H.; Su, X.D. A catalytic mechanism revealed by the crystal structures of the imidazolonepropionase from Bacillus subtilis (2006), J. Biol. Chem., 281, 36929-36936.
[Yang 2008] Yang, F.; Chu, W.; Yu, M.; Wang, Y.; Ma, S.; Dong, Y.; Wu, Z. Local structure investigation of the active site of the imidazolonepropionase from Bacillus subtilis by XANES spectroscopy and ab initio calculations (2008), J. Synchrotron Radiat., 15, 129-133.
[Tyagi 2007] Tyagi, R.; Kumaran, D.; Burley, S.K.; Swaminathan, S. X-ray structure of imidazolonepropionase from Agrobacterium tumefaciens at 1.87 A resolution (2007), Proteins Struct. Funct. Bioinform., 69, 652-658.
[Su 2016] Su, H.; Sheng, X.; Liu, Y. Exploring the substrate specificity and catalytic mechanism of imidazolonepropionase (HutI) from Bacillus subtilis (2016), Phys. Chem. Chem. Phys., 18, 27928-27938 .